Ortholog: F-type H+-transporting ATPase subunit delta
KEGG ortholog K02113
Symbol: ATPF1D, atpH

## Pathways
* Oxidative phosphorylation (map00190)
* Photosynthesis (map00195)
* Metabolic pathways (map01100)

## Modules
* F-type ATPase, prokaryotes and chloroplasts (M00157)

## Functional classification
* KEGG Orthology (KO) > Brite Hierarchies > Protein families: metabolism > Photosynthesis proteins
* Photosynthesis proteins > Photosystem and electron transport system > F-type ATPase [OT]

## Genes in model organisms
* Arabidopsis thaliana (thale cress): ATPD
* Escherichia coli K-12 MG1655: atpH
* Bacillus subtilis subsp. subtilis 168: atpH
* Oryza sativa japonica (Japanese rice): 9270776
* Mycobacterium tuberculosis H37Rv: atpH
* Pseudomonas aeruginosa PAO1: atpH
* Synechocystis sp. PCC 6803: atpD

## Cross-references
* COG: COG0712
* TC: 3.A.2.1

## References
* Mabuchi K et al. Nucleotide sequence of the gene coding for the delta subunit of proton translocating ATPase of Escherichia coli. Biochem Biophys Res Commun 102:172-9 (1981) PMID:6458296
